Caption: Working model of PhoN-dependent PLP/PNP salvage pathway in S. enterica. (A) Expression of phoN requires that the PhoQ sensor kinase phosphorylates the PhoP response regulator. (B and C) The PhoN peptide is translocated to the periplasm via the Sec-dependent system (B), where it is processed to the mature form (C). (D and E) PLP enters the periplasm, possibly through a generic porin(s) (D), and PhoN dephosphorylates PLP to PL (E). (F and G) Via an unidentified mechanism, PL is transported into the cytoplasm (F), where PdxK/PdxY phosphorylates PL back to PLP (G). PNP salvage mirrors that of PLP but requires an additional step in which PNP is oxidized to PLP by PdxH (Fig. 1). Abbreviations: PLP, pyridoxal 5′-phosphate; PNP, pyridoxine 5′-phosphate; PL, pyridoxal. Image was created with BioRender (Toronto, ON, Canada).
Paper: An Unexpected Role for the Periplasmic Phosphatase PhoN in the Salvage of B6 Vitamers in Salmonella enterica. Huong N. Vu, et al. Appl Environ Microbiol. 2021 Feb;87(3):e02300-20. PMC7848904, F6
Pathway figure: An Unexpected Role for the Periplasmic Phosphatase PhoN in the Salvage of B6 Vitamers in Salmonella enterica
